Pathway figure: Pictorial representation of (A) complete protein–protein interaction and (B) major hub genes critically involved in NRF2 pathway for protein processing in endoplasmic reticulum in D
Paper: Evaluating the Molecular Basis of Nanocalcium-Induced Health Regulation in Zebra Fish (Danio rerio). Madhubala Kumari, et al. Bioengineering (Basel). 2025 Oct;12(10). PMC12561382, F10

Caption: Pictorial representation of (A) complete protein–protein interaction and (B) major hub genes critically involved in NRF2 pathway for protein processing in endoplasmic reticulum in D. rerio using STRING database and Cytoscape
